# celecoxib
Type: synthetic organic, approved drug

Targets:
- carbonic anhydrase 12 [CA12] (inhibitor, inhibition; pKi 7.7; human; PMID 23965175)
- COX-1 [PTGS1] (inhibitor, inhibition; pIC50 4.0-4.8; human; PMID 29031075, 9135032)
- COX-2 [PTGS2] (inhibitor, inhibition, selective; pIC50 6.5; human; PMID 29031075)
- COX-2 [PTGS2] (inhibitor, inhibition, selective; pIC50 8.7; human; PMID 12643942)